Relations of Homo sapiens LRP1 in PhosphoSitePlus, through Pathway Commons

LRP1 has its phosphorylation controlled by PRKACA [PMID 11158305, 15272003, 19651622, 21983960, 22424773, 23312004 and 3 more]; PRKCA [PMID 11158305, 15272003, 19651622, 21983960, 22424773, 23312004 and 3 more]; SRC [PMID 11854294, 18381291, 21650223, 22461510, 25884760].